Pathway figure: Major flowering pathway genes of rice (Oryza sativa)
Paper: Genetic Architecture of Flowering Phenology in Cereals and Opportunities for Crop Improvement. Camilla B. Hill, et al. Front Plant Sci. 2016;7:1906. PMC5165254, F3
Text mining of the figure suggests these Homo sapiens genes: ELF3, EHD1

Caption: Major flowering pathway genes of rice (Oryza sativa). Positive and negative regulatory connections are indicated by arrows and lines with T-ends, respectively. White and black arrows or T-ends indicate regulatory connections occurring primarily under long days and short days, respectively. Gene name abbreviations are explained in Supplementary Table .
